A KEGG ortholog group

[Pathways]
- Calcium signaling pathway (map04020)

[Functional classification]
- KEGG Orthology (KO) > Brite Hierarchies > Protein families: signaling and cellular processes > Transporters
- Transporters > Other transporters > Pores ion channels

The ortholog described above: another-regulin
KEGG ortholog K26467
Symbol: ALN

[Genes in model organisms]
- Homo sapiens (human): ARLN
- Mus musculus (house mouse): Gm2036, Arln
- Rattus norvegicus (rat): Arln

[Cross-references]
- TC: 1.A.50.6

[References]
- Anderson DM et al. Widespread control of calcium signaling by a family of SERCA-inhibiting micropeptides. Sci Signal 9:ra119 (2016) doi:10.1126/scisignal.aaj1460
